CD30
Class: catalytic receptor
Family: Tumour necrosis factor (TNF) receptor family
Genes: human TNFRSF8; mouse Tnfrsf8; rat Tnfrsf8

Ligands:
- Endogenous: CD30 ligand [TNFSF8] (non-selective; human)
- Approved drug: brentuximab vedotin (antibody, inhibition, selective; human)
- AFM13 (antibody, binding, selective; pKd 8.0; human; PMID 24670809)

Rank order of potency: TRAF1, TRAF2, TRAF3, TRAF5 (Human)